Possible Homo sapiens genes, matched automatically to the figure's text: LTBP1, BAX, VCAM1, CD4, STAT3, CTNNB1, VEGFA
Possible Mus musculus genes, matched automatically to the figure's text: Ltbp1, Bax, ras, Tme, Cd4, Tir1, Stat3, Ctnnb1, Vegfa

Caption: Schematic presentation of the dual mechanisms of the BH4/NOS axis in acquired capabilities along with cancer progression. BH4 pro-tumor activity comprises proliferation induction through TGF-β pathway activation, apoptosis abrogation by Bax inhibition and Bcl-2 increase, p70S6K-dependent promotion of migration, and angiogenesis stimulation by Ras/PI3K/Akt signaling. As anti-tumor, BH4/NOS axis induces apoptosis due to caspase-3 activation and iron uptake decrease, reduces proliferation by decreasing polyamine concentration, and impairs migration and invasion by reducing VEGF-A/p70S6K pathway and MMP-2 and MMP-9 activity, respectively.
Paper: The Role of the BH4 Cofactor in Nitric Oxide Synthase Activity and Cancer Progression: Two Sides of the Same Coin. Diego Assis Gonçalves, et al. Int J Mol Sci. 2021 Sep;22(17):9546. PMC8431490, F3
Pathway figure: The BH4 Cofactor in Nitric Oxide Synthase Activity and Cancer Progression: Two Sides of the Same Coin
